Reaction: dTDP 1-ester with 2,6-dideoxy-L-erythro-hexopyranos-3-ulose <-> dTDP-L-megosamine (SABIO-RK)